L-serine--[L-seryl-carrier protein] ligase
Rhea reaction RHEA:61704

Enzyme classification: EC 6.2.1.72, L-serine--[L-seryl-carrier protein] ligase
Equation: holo-[peptidyl-carrier protein] + L-serine + ATP = L-seryl-[peptidyl-carrier protein] + AMP + diphosphate
Left side:
- holo-[peptidyl-carrier protein]: GENERIC:11480; reactive part O-(pantetheine-4'-phosphoryl)-L-serine residue (CHEBI:64479)
- L-serine [L-serine zwitterion]: CHEBI:33384; formula C3H7NO3, charge 0; SMILES [NH3+][C@@H](CO)C(=O)[O-]
- ATP [ATP(4−)]: CHEBI:30616; formula C10H12N5O13P3, charge -4; SMILES Nc1ncnc2c1ncn2[C@@H]1O[C@H](COP(=O)([O-])OP(=O)([O-])OP(=O)([O-])[O-])[C@@H](O)[C@H]1O
Right side:
- L-seryl-[peptidyl-carrier protein]: GENERIC:15913; reactive part O-[S-(L-seryl)pantetheine-4'-phosphoryl]-L-serine residue (CHEBI:144955)
- AMP [adenosine 5'-monophosphate(2−)]: CHEBI:456215; formula C10H12N5O7P, charge -2; SMILES Nc1ncnc2c1ncn2[C@@H]1O[C@H](COP(=O)([O-])[O-])[C@@H](O)[C@H]1O
- diphosphate [diphosphate(3−)]: CHEBI:33019; formula HO7P2, charge -3; SMILES O=P([O-])([O-])OP(=O)([O-])O
Reaction SMILES (left to right): *N[C@@H](COP(=O)([O-])OCC(C)(C)[C@@H](O)C(=O)NCCC(=O)NCCS)C(*)=O.[NH3+][C@@H](CO)C(=O)[O-].NC1=NC=NC2=C1N=CN2[C@@H]1O[C@H](COP(=O)([O-])OP(=O)([O-])OP(=O)([O-])[O-])[C@@H](O)[C@H]1O>>*N[C@@H](COP(=O)([O-])OCC(C)(C)[C@@H](O)C(=O)NCCC(=O)NCCSC(=O)[C@@H]([NH3+])CO)C(*)=O.NC1=NC=NC2=C1N=CN2[C@@H]1O[C@H](COP(=O)([O-])[O-])[C@@H](O)[C@H]1O.O=P([O-])([O-])OP(=O)([O-])O
Status: approved, chemically balanced.
Cross-references: MetaCyc RXN-16906; EcoCyc RXN-19474; MetaCyc RXN-19474; KEGG R12781
Comment: Multi-step reaction: RHEA:28570 and RHEA:61708

Enzymes curated in Swiss-Prot (5 proteins, 5 organisms):
- Bacillus cereus: zmaJ, Zwittermicin A synthase ZmaJ (Q7BQ71; physiological direction left-to-right; experimental; PMID:16983083)
- Escherichia coli (strain K12): entF, Enterobactin synthase component F (P11454; experimental; PMID:9485415, PMID:10688898, PMID:1338974, PMID:1826089, PMID:216414)
- Escherichia coli O157:H7: entF, Enterobactin synthase component F (Q8XBV9; by similarity)
- Shigella flexneri: entF, Enterobactin synthase component F (P29698; by similarity)
- Vibrio anguillarum (Listonella anguillarum): vabF, Vanchrobactin synthetase VabF (Q0E7C4; physiological direction left-to-right; curator inference; PMID:17159203)

Literature: PMID:18704088, PMID:3040679, PMID:16983083, PMID:10688898, PMID:1826089, PMID:1338974
